Pathway figure: The underlying mechanism of CFE on the TLR4 signaling pathway
Paper: The Protective Effects of the Supercritical-Carbon Dioxide Fluid Extract of Chrysanthemum indicum against Lipopolysaccharide-Induced Acute Lung Injury in Mice via Modulating Toll-Like Receptor 4 Signaling Pathway. Xiao-Li Wu, et al. Mediators Inflamm. 2014;2014:246407. PMC4158461, F7
Candidate Homo sapiens genes, from OCR of the figure and alias matching: TLR4, MYD88, IL16, IL1B

Caption: The underlying mechanism of CFE on the TLR4 signaling pathway. The red dotted arrows indicate the inhibitory sites and effects of CEF.
